glucosinolate biosynthesis from trihomomethionine

Organism: Arabidopsis thaliana
Source: AraCyc PMN 17

Reaction steps:
1. L-trihomomethionine + 2 dioxygen + 2 reduced [NADPH-hemoprotein reductase] => 3 H2O + CO2 + 2 oxidized [NADPH-hemoprotein reductase] + (E)-6-(methylsulfanyl)hexanal oxime (EC 1.14.14.42; RXNQT-4310)
   enzyme: CYP79F2, encoded by AT1G16400.1
   enzyme: homomethionine N-monooxygenase, encoded by AT1G79370
2. (E)-6-(methylsulfanyl)hexanal oxime + dioxygen + a reduced [NADPH-hemoprotein reductase] => 1-(methylsulfanyl)-6-aci-nitrohexane + H2O + an oxidized [NADPH-hemoprotein reductase] (RXN-11416)
   enzyme: CYP83A1 6-methylthiohexanaldoxime monooxygenase, encoded by AT4G13770.1
3. 1-(methylsulfanyl)-6-aci-nitrohexane + glutathione => (Z)-1-(glutathion-S-yl)-N-hydroxy-ω-(methylsulfanyl)hexan-1-imine + H2O (RXN-11424; spontaneous)
4. (Z)-1-(glutathion-S-yl)-N-hydroxy-ω-(methylsulfanyl)hexan-1-imine + H2O => (Z)-1-(L-cysteinylglycin-S-yl)-N-hydroxy-ω-(methylsulfanyl)hexan-1-imine + L-glutamate (EC 3.4.19.16; RXN-11432)
   enzyme: glucosinolate gamma-glutamyl hydrolase, encoded by AT4G30540
5. (Z)-1-(L-cysteinylglycin-S-yl)-N-hydroxy-ω-(methylsulfanyl)hexan-1-imine + H2O => (Z)-1-(L-cystein-S-yl)-N-hydroxy-ω-(methylsulfanyl)hexan-1-imine + glycine (EC 3.4.13.23; RXN-19593)
   no enzyme is linked to this step in the database
6. (Z)-1-(L-cystein-S-yl)-N-hydroxy-ω-(methylsulfanyl)hexan-1-imine + H2O => (Z)-ω-(methylsulfanyl)hexyl-thiohydroximate + pyruvate + ammonium (EC 4.4.1.13; RXNQT-4320)
   enzyme: cysteine-S-conjugate beta-lyase, encoded by AT4G28410, AT2G24850
   enzyme: alkylthiohydroximate C-S lyase, encoded by AT2G20610; evidence: PMID 14871316. Note: Three lines of evidence were shown to indicate SUR1 is a C-S lyase in glucosinolate biosynthesis: 1) in vivo feeding experiment to the SUR1 mutant plant with p-hydroxyphenylacetaldoxime accumulated the expected C-S lyase substrate S-(p-hydroxyphenylacetohydroximoyl)-L-cysteine; 2) the SUR1 mutant accumulates much less of all glucosinolates measured, compared with the wild type plants, including methionine-, tryptophan- and phenylalanine-derived glucosinolates. It indicates that SUR1 is involved in the C-S lyase step for all glucosinolate biosynthesis; 3) the enzyme activity was further confirmed with the recombinant protein in E. coli, with a commonly used C-S lyase substrate djenkolic acid.
7. (Z)-1-(L-cysteinylglycin-S-yl)-N-hydroxy-ω-(methylsulfanyl)hexan-1-imine + H2O => (Z)-ω-(methylsulfanyl)hexyl-thiohydroximate + L-seryl-glycine (EC 4.4.1; RXN-11440)
   enzyme: enzyme, encoded by AT4G28410, AT2G24850
   enzyme: alkylthiohydroximate C-S lyase, encoded by AT2G20610; evidence: PMID 14871316. Note: Three lines of evidence were shown to indicate SUR1 is a C-S lyase in glucosinolate biosynthesis: 1) in vivo feeding experiment to the SUR1 mutant plant with p-hydroxyphenylacetaldoxime accumulated the expected C-S lyase substrate S-(p-hydroxyphenylacetohydroximoyl)-L-cysteine; 2) the SUR1 mutant accumulates much less of all glucosinolates measured, compared with the wild type plants, including methionine-, tryptophan- and phenylalanine-derived glucosinolates. It indicates that SUR1 is involved in the C-S lyase step for all glucosinolate biosynthesis; 3) the enzyme activity was further confirmed with the recombinant protein in E. coli, with a commonly used C-S lyase substrate djenkolic acid.
   follows step 4
8. UDP-α-D-glucose + (Z)-ω-(methylsulfanyl)hexyl-thiohydroximate => H+ + 5-(methylsulfanyl)pentyl-desulfoglucosinolate + UDP (EC 2.4.1.195; RXNQT-4325)
   enzyme: UDP-glucose:thiohydroximate S-glucosyltransferase, encoded by AT1G24100; evidence: PMID 15584955. Note: The recombinant enzyme was in vitro assayed with the commercially available substrate phenylacetothiohydroximate. And the product was confirmed as the expected desulfobenzylglucosinolate. UGT74B1 does not act with IAA, or salicylic acid. The UGT74B1 mutant accumulates less than half of all glucosinolates measured, compared with the wild type plants, including methionine-, tryptophan- and phenylalanine-derived glucosinolates. It indicates that UGT74B1 is involved in the glucosylation step for all glucosinolate biosynthesis.
   follows step 6
9. 5-(methylsulfanyl)pentyl-desulfoglucosinolate + 3'-phosphoadenylyl-sulfate => adenosine 3',5'-bisphosphate + H+ + glucoberteroin (EC 2.8.2.38; RXNQT-4330)
   enzyme: 5-methylthiopentyldesulfoglucosinolate sulfotransferase, encoded by AtSOT17 (AT1G18590); evidence: PMID 15358770, 16367753, 19077143. Note: Three sulfotransferases have been identified to specifically catalyze the sulfo transferring reaction involved in glucosinolate biosynthesis. Substrate specificity varies among the three genes in the same ecotype (C24) and between ecotypes (C24 versus Col). AtSOT16 (C24) has broad substrate specificities. Tryptophan and phenylalanine-derived desulfoglucosinolates (desulfoGS) are the best substrates. Also accepts methionine-derived desulfoGS of chain length C3, C4, C5, C6, C7 and C8, although at much lower activities. AtSOT17 (C24) has narrow substrate specificities. Does not act upon tryptophan-derived desulfoGS. Phenylalanine-derived benzyldesulfoglucosinolate is the best substrate. Also accepts methionine derived desulfoGS but has a strong preference for longer side chains, C6, C7 and C8. AtSOT18 (C24) also has narrow substrate specificities. Does not act upon tryptophan-derived desulfoGS. Accepts phenylalanine-derived desulfoGS. Also accepts methionine derived desulfoGS but has a strong preference of longer side chains, C6, C7 and C8. AtSOT18 (Col) has broad substrate specificities with trytophan, phenylalanine and methionine-derived desulfoGS. Here the enzyme data of ATSOT17 came from the C24 ecotype.
   enzyme: 5-methylthiopentyldesulfoglucosinolate sulfotransferase, encoded by AtSOT16 (AT1G74100); evidence: PMID 15358770, 16367753, 19077143. Note: Three sulfotransferases have been identified to specifically catalyze the sulfo transferring reaction involved in glucosinolate biosynthesis. Substrate specificity varies among the three genes in the same ecotype (C24) and between ecotypes (C24 versus Col). AtSOT16 (C24) has broad substrate specificities. Tryptophan and phenylalanine-derived desulfoglucosinolates (desulfoGS) are the best substrates. Also accepts methionine-derived desulfoGS of chain length C3, C4, C5, C6, C7 and C8, although at much lower activities. AtSOT17 (C24) has narrow substrate specificities. Does not act upon tryptophan-derived desulfoGS. Phenylalanine-derived benzyldesulfoglucosinolate is the best substrate. Also accepts methionine derived desulfoGS but has a strong preference for longer side chains, C6, C7 and C8. AtSOT18 (C24) also has narrow substrate specificities. Does not act upon tryptophan-derived desulfoGS. Accepts phenylalanine-derived desulfoGS. Also accepts methionine derived desulfoGS but has a strong preference of longer side chains, C6, C7 and C8. AtSOT18 (Col) has broad substrate specificities with trytophan, phenylalanine and methionine-derived desulfoGS. Here, the enzyme data of AtSOT16 came from the C24 ecotype.
   enzyme: 5-methylthiopentyldesulfoglucosinolate sulfotransferase, encoded by AtSOT18 (AT1G74090); evidence: PMID 15358770, 16367753, 19077143. Note: Three sulfotransferases have been identified to specifically catalyze the sulfo transferring reaction involved in glucosinolate biosynthesis. Substrate specificity varies among the three genes in the same ecotype (C24) and between ecotypes (C24 versus Col). AtSOT16 (C24) has broad substrate specificities. Tryptophan and phenylalanine-derived desulfoglucosinolates (desulfoGS) are the best substrates. Also accepts methionine-derived desulfoGS of chain length C3, C4, C5, C6, C7 and C8, although at much lower activities. AtSOT17 (C24) has narrow substrate specificities. Does not act upon tryptophan-derived desulfoGS. Phenylalanine-derived benzyldesulfoglucosinolate is the best substrate. Also accepts methionine derived desulfoGS but has a strong preference for longer side chains, C6, C7 and C8. AtSOT18 (C24) also has narrow substrate specificities. Does not act upon tryptophan-derived desulfoGS. Accepts phenylalanine-derived desulfoGS. Also accepts methionine derived desulfoGS but has a strong preference of longer side chains, C6, C7 and C8. AtSOT18 (Col) has broad substrate specificities with trytophan, phenylalanine and methionine-derived desulfoGS. Here the enzyme data of AtSOT18 came from the Col ecotype.
10. glucoberteroin + dioxygen + NADPH + H+ => glucoalyssin + H2O + NADP+ (EC 1.14.13.237; RXNQT-4335)
   enzyme: Flavin-containing monooxygenase FMO GS-OX5, encoded by GS-OX5 (AT1G12140); evidence: PMID 18799661
   enzyme: Flavin-containing monooxygenase FMO GS-OX4, encoded by GS-OX4 (AT1G62570); evidence: PMID 18799661
   enzyme: aliphatic glucosinolate S-oxygenase, encoded by AT5G07800, AT1G62600
   enzyme: 5-methylthiopentylglucosinolate S-oxygenase, encoded by GS-OX1 (AT1G65860), GS-OX2 (AT1G62540), GS-OX3 (AT1G62560)
11. glucoalyssin + dioxygen => glucobrassicanapin + methanesulfonate + H+ (EC 1.14.11; RXNQT-4344)
   no enzyme is linked to this step in the database

Genes (29): CYP79F2, CYP79C1, CYP83A1, AT4G30540, AT4G28410, SUR1, TAT3, UGT74B1, SOT17, SOT16, SOT18, FMO GS-OX5, FMO GS-OX4, AT5G07800, FMO GS-OX1, AT1G62600, FMO GS-OX2, FMO GS-OX3, CYP79F1, CYP79C2, UGT74F1, AT1G63390, AT5G61290, AT1G12160, AT1G12130, AT1G63370, AT1G62620, GGT4, AT4G28420

Identifier: PWYQT-4472
Pathway class: Glucosinolate Biosynthesis
Linked pathways: 7-(methylsulfanyl)-2-oxoheptanoate -> aliphatic glucosinolate biosynthesis, side chain elongation cycle
References: PMID 19483696, 20303821, 18799661, 18458837, 12049923, 15584955, 15358770

Summary:
Supporting evidence for this pathway in Arabidopsis thaliana col: The expected taxonomic range of the pathway includes Arabidopsis thaliana col, and, enzyme(s) that catalyzes one or more of the key reactions in this pathway were predicted in Arabidopsis thaliana col. Summary from MetaCyc: General Background Glucosinolates are secondary metabolites found in 16 plant families, including agriculturally important crop plants of the Brassicaceae such cabbage, mustard, oilseed rape, and broccoli, as well as the model plant Arabidopsis thaliana, and are responsible for the typical sharp taste and odor of these plants. The glucosinolates are substituted β-thioglucoside N-hydroxysulfates that are formed from any one of eight amino acids, namely, L-alanine, L-valine, L-leucine, L-isoleucine, L-phenylalanine, L-methionine, L-tyrosine and L-tryptophan. Over 115 naturally occurring glucosinolates have been identified. Much of the diversity amongst glucosinolates arises from the addition of different sized alkyl groups to the side chain of the amino acids, principally valine, phenylalanine and methionine [PMID 18458837]. They have been grouped into aliphatic, aromatic, and indolic types, depending on whether they are derived from methionine, phenylalanine and tyrosine, or tryptophan. Indolylmethyl glucosinolates are found mainly in leaves. For a review, see [PMID 12049923]. It should be noted that the anomeric configuration of the glucosinolates is presented in the literature in an inconsistent manner, sometimes as (E)-isomers and sometimes as (Z)-isomers. However, it is now accepted that while the early oxime is in (E)-configuration, the configuration is converted to (Z) by the activity of EC 1.14.14.43, or EC 1.14.14.45, and remains as such. Glucosinolates are stored in the vacuole and come into contact with the enzyme EC 3.2.1.147 (myrosinase) upon breakage of the cell. Myrosinase de-glucosylates the glucosinolates, resulting in formation of nitriles, isothiocyanates and thiocyanates. The precise product that is formed depends on the glucosinolate and whether an epithiospecifier protein is present. The breakdown products give the typical sharp taste and odor to many of the members of brassicaceae that are eaten, such as raddish and mustard. Arabidopsis has been shown to accumulate at least 23 different glucosinolates in both seeds and leaves. About This Pathway Most of our knowledge on glucosinolate metabolism came from studies in Arabidopsis thaliana, which accumulates over 30 different glucosinolates derived from chain-elongated L-methionine (ranging from L-homomethionine to L-hexahomomethionine), L-tryptophan, and L-phenylalanine. The majority of those are the aliphatic glucosinolates derived from chain-elongated methionine. The early part of the biosynthetic pathways leading to the formation of glucosinolates is very similar to that of the pathways involved in cyanogenic glucosides biosynthesis. The pathways begin with an amino acid N-monooxygenase, which is invariably a cytochrome P450 of the CYP79 family. The enzyme catalyzes the multistep conversion of the parent amino acid (or in some cases a chain-elongated form) into the corresponding oxime, the key intermediate of both glucosinolates and cyanogenic glucosides biosynthesis [PMID 11133994, 12464638, 12609033]. In glucosinolate synthesis, the oxime is converted into a glutathione conjugate by the action of different P450 enzymes that belong to the CYP83 family [PMID 11553739, 12970475, 26361733]. Most of the glutathione moiety is cleaved off by peptidases, leaving a thiohydroximate [PMID 19483696], which is subsequently decorated with a sugar [PMID 15584955] and a sulfate group [PMID 15358770], completing the glucosinolate core structure. The side chain is subsequently modified by different tailoring enzymes, resulting in the large variety of different glucosinolates.
